Reaction: alpha-D-Glucose 1-phosphate + Riboflavin <-> D-Glucose + Riboflavin-5-phosphate (SABIO-RK)